Reaction: L-Leucyl-L-leucyl-L-alanine + H2O <-> L-Leucyl-L-alanine + L-Leucine (SABIO-RK)

Lactococcus lactis subsp. cremoris: enzyme. Source: Purification and characterization of a cell wall peptidase from Lactococcus lactis subsp. cremoris IMN-C12 (PMID 8215377).
  H2O + L-Leucyl-L-leucyl-L-alanine => L-Leucyl-L-alanine + L-Leucine; pH 5.8, 30 °C; concentration(L-Leucyl-L-leucyl-L-alanine) 5e-05 to 0.0001 M, Km(L-Leucyl-L-leucyl-L-alanine) 0.00061 M